Automatic matches of the figure's words to Mus musculus gene names (unchecked): ci, Cftr, Sta

Caption: GC-C-dependent signaling pathway of guanylin peptides in the intestine. Guanylin (GN), uroguanylin (UGN), and heat-stable enterotoxin of E. coli (STa) activate GC-C which increases intracellular concentration of cGMP which in the enterocytes causes the following: inhibits the Na+/H+ exchanger type 2 (NHE2) and activates protein kinase G type II (PKG II), activates protein kinase A (PKA) directly or indirectly by inhibition of phosphodiesterase III (PDE III) followed by increase in intracellular cAMP concentration. PKA and PKG II activate Cl− and HCO3− secretion via activation of cystic fibrosis transmembrane regulator (CFTR) followed by an activation of the member of Slc26 family which exchanges bicarbonate for chloride.
Paper: Current Understanding of Guanylin Peptides Actions. Aleksandra Sindic. ISRN Nephrol. 2013;2013:813648. PMC4045495, F4
Pathway figure: GC-C-dependent signaling pathway of guanylin peptides in the intestine
